Reaction: 3-oxo-(8Z,11Z,14Z)-eicosatrienoyl-CoA + H(+) + NADPH = NADP(+) + 3(S)-Hydroxy-Dihomo-Gama-Linolenoyl Coenzyme A
Mass and charge balanced.
Compounds:
- 3-oxo-(8Z,11Z,14Z)-eicosatrienoyl-CoA (MNXM166236; chebi:71481), C41H62N7O18P3S, charge -4, SMILES CCCCC/C=C\C/C=C\C/C=C\CCCCC(=O)CC(=O)SCCNC(=O)CCNC(=O)[C@H](O)C(C)(C)COP(=O)([O-])OP(=O)([O-])OC[C@H]1O[C@@H](N2C=NC3=C2N=CN=C3N)[C@H](O)[C@@H]1OP(=O)([O-])[O-]
- H(+) (MNXM1; mnx:PROTON), H, charge 1, SMILES [H+]
- NADPH (MNXM738702; chebi:57783), C21H26N7O17P3, charge -4, SMILES NC(=O)C1=CN([C@@H]2O[C@H](COP(=O)([O-])OP(=O)([O-])OC[C@H]3O[C@@H](N4C=NC5=C4N=CN=C5N)[C@H](OP(=O)([O-])[O-])[C@@H]3O)[C@@H](O)[C@H]2O)C=CC1
- NADP(+) (MNXM5; chebi:58349), C21H25N7O17P3, charge -3, SMILES NC(=O)C1=CC=C[N+]([C@@H]2O[C@H](COP(=O)([O-])OP(=O)([O-])OC[C@H]3O[C@@H](N4C=NC5=C4N=CN=C5N)[C@H](OP(=O)([O-])[O-])[C@@H]3O)[C@@H](O)[C@H]2O)=C1
- 3(S)-Hydroxy-Dihomo-Gama-Linolenoyl Coenzyme A (MNXM744489; biggM:CE4791), C41H64N7O18P3S, charge -4, SMILES CCCCC/C=C\CC=CC/C=C\CCCCC(O)CC(=O)SCCNC(=O)CCNC(=O)C(O)C(C)(C)COP(=O)([O-])OP(=O)([O-])OCC1O[C@H](N2C=NC3=C2N=CN=C3N)C(O)C1OP(=O)([O-])[O-]

The same reaction in each source database:
- BiGG: Nicotinamide adenine dinucleotide phosphate + 3(S)-Hydroxy-Dihomo-Gama-Linolenoyl Coenzyme A = H+ + Nicotinamide adenine dinucleotide phosphate - reduced + 3-oxo-dihomo-gama-linolenoyl-CoA

Names: HMR 2374

Source identifiers: BiGG HMR_2374
MetaNetX MNXR158519
